MNXR203810: reaction in the MetaNetX namespace

Reaction: 12-oxo-(9Z)-dodecenoate + (3Z)-hexenal = (9Z,11E)-12-(1'-hydroxy-3'Z-hexenyloxy)-dodecadienoate
Mass and charge balanced.
Compounds:
- 12-oxo-(9Z)-dodecenoate (MNXM114262; chebi:233515), C12H19O3, charge -1, SMILES O=CC/C=C\CCCCCCCC(=O)[O-]
- (3Z)-hexenal (MNXM734892; chebi:23292), C6H10O, charge 0, SMILES CC/C=C\CC=O
- (9Z,11E)-12-(1'-hydroxy-3'Z-hexenyloxy)-dodecadienoate (MNXM1412827; chebi:233514), C18H29O4, charge -1, SMILES CC/C=C\CC(O)O/C=C/C=C\CCCCCCCC(=O)[O-]

The same reaction in each source database:
- Rhea 83923: (9Z,11E)-12-(1'-hydroxy-3'Z-hexenyloxy)-dodecadienoate = 12-oxo-(9Z)-dodecenoate + (3Z)-hexenal
